Transcriptional activity of FOXO1 is regulated in a multilayered manner
Suppression of FOXO1 is responsible for a growth regulatory repressive transcriptional sub-signature of EWS-FLI1 in Ewing sarcoma. S Niedan, et al. Oncogene. 2014 Jul 24;33(30):3927-3938. PMC4114138, F7

The transcriptional activity of FOXO1 is regulated in a multilayered manner. EWS-FLI1 not only represses the transcription of FOXO1 but also affects P-AKT levels and regulates CDK2 activity, thus regulating FOXO1 transcriptional activity on a post-translational level. Blocking the PI3K-AKT signaling pathway with the canonical PI3K inhibitor LY294002 or by blocking active CDK2 with roscovitine can overcome the repressive effect of EWS-FLI1 as shown for ectopically expressed FOXO1wt.

Possible Homo sapiens genes, matched automatically to the figure's text: AKT1, PIK3R6, PIK3R5, FOXO1, PIK3R4, PIK3CG, AKT3, PIK3CD, CDK2, PIK3CA, PIK3CB, AKT2, PIK3R3
